Terpenoid backbone biosynthesis in Cereibacter sphaeroides
Subsystem of Imam2011_RhodobacterSphaeroides_MetabolicNetwork (BioModels MODEL1106220000), a genome-scale metabolic model of Cereibacter sphaeroides. It holds 11 reactions and 10 genes.

1. 1-deoxy-D-xylulose-5-phosphate synthase
   Pyruvate + D-Glyceraldehyde3-phosphate + H -> 1-Deoxy-D-xylulose5-phosphate + CO2  (cytosol)
   Genes: RSP_0254 or RSP_1134

2. 1-deoxy-D-xylulose 5-phosphate reductoisomerase
   2-C-Methyl-D-erythritol4-phosphate + NADP <-> 1-Deoxy-D-xylulose5-phosphate + NADPH + H  (cytosol)
   Genes: RSP_2709

3. 4-diphosphocytidyl-2C-methyl-D-erythritol synthase
   2-C-Methyl-D-erythritol4-phosphate + CTP + H <-> 4-(Cytidine5'-diphospho)-2-C-methyl-D-erythritol + Diphosphate  (cytosol)
   Genes: RSP_2835

4. 4-diphosphocytidyl-2-C-methyl-D-erythritol kinase
   4-(Cytidine5'-diphospho)-2-C-methyl-D-erythritol + ATP <-> 2-Phospho-4-(cytidine5'-diphospho)-2-C-methyl-D-erythritol + ADP  (cytosol)
   Genes: RSP_1779

5. 2-C-methyl-D-erythritol 2,4-cyclodiphosphate synthase
   2-Phospho-4-(cytidine5'-diphospho)-2-C-methyl-D-erythritol <-> 2-C-Methyl-D-erythritol2,4-cyclodiphosphate + CMP + H  (cytosol)
   Genes: RSP_6071

6. 4-hydroxy-3-methylbut-2-en-1-yl diphosphate synthase
   2-C-Methyl-D-erythritol2,4-cyclodiphosphate + Reducedferredoxin + H <-> 1-Hydroxy-2-methyl-2-butenyl4-diphosphate + H2O + Oxidizedferredoxin  (cytosol)
   Genes: RSP_2982

7. 4-hydroxy-3-methylbut-2-enyl diphosphate reductase
   1-Hydroxy-2-methyl-2-butenyl4-diphosphate + NADPH + H -> Isopentenyldiphosphate + NADP + H2O  (cytosol)
   Genes: RSP_1666

8. geranylgeranyl pyrophosphate synthase/polyprenyl synthetase
   trans,trans-Farnesyldiphosphate + 5 Isopentenyldiphosphate -> all-trans-Octaprenyldiphosphate + 5 Diphosphate  (cytosol)
   Genes: RSP_0750

9. undecaprenyl pyrophosphate synthetase
   trans,trans-Farnesyldiphosphate + Isopentenyldiphosphate + H -> trans,trans,cis-Geranylgeranyldiphosphate + Diphosphate  (cytosol)
   Genes: RSP_2707

10. undecaprenyl pyrophosphate synthetase
   trans,trans,cis-Geranylgeranyldiphosphate + 7 Isopentenyldiphosphate -> di-trans,poly-cis-Undecaprenyldiphosphate + 7 Diphosphate + H  (cytosol)
   Genes: RSP_2707

11. 4-hydroxy-3-methylbut-2-enyl diphosphate reductase
   1-Hydroxy-2-methyl-2-butenyl4-diphosphate + NADPH + H <-> Dimethylallyldiphosphate + NADP + H2O  (cytosol)
   Genes: RSP_1666